Pathway figure: Wnt/Beta-collagen signalling pathway
Paper: Therapeutic Potential of Ion Carrier Antibiotics in Ovarian Cancer: Mechanisms and Prospects. Li Feng, et al. Cancer Manag Res. 2026;18(NA). PMC13003778, F1
Possible Homo sapiens genes, matched automatically to the figure's text: RPSA, LRP1, PTPRA, MVP, CTNNB1, PPP4C, FZD1, FZD10, FZD2, FZD3, FZD4, FZD5, FZD6, FZD7, FZD8, FZD9, WNT1, WNT2, WNT2B, WNT3, WNT3A, WNT4, WNT6, WNT7A, WNT7B, WNT8A, WNT8B, WNT9A, WNT9B, WNT10A, WNT10B, WNT11, WNT16, WNT5A, WNT5B, DVL1, DVL2, DVL3, APC, PROC, AXIN1, AXIN2, GSK3A, GSK3B, BTRC, CSNK1A1, KRT1, CSNK1A1L, HNF4A

Caption: Wnt/β-collagen signalling pathway. (A) Free β-catenin attaches to its destruction complex (which includes APC, CK1, GSK-3β, and AXIN) in the absence of a WNT ligand. Phosphorylation of β-catenin causes ubiquitination, which is followed by proteasomal disintegration. (B) When WNT ligand is present, WNT + FZD receptor + receptor LRP binding results in LRP phosphorylation, which in turn attracts DVL, a destructive complex that stops β-catenin from degrading. β-catenin then accumulates and moves to the nucleus, where it interacts with TCF transcription factors to activate the transcription of WNT target genes
